Left side:
- 1-octadecanoyl-2-(9Z-octadecenoyl)-sn-glycero-3-phosphocholine [1-stearoyl-2-oleoyl-sn-glycero-3-phosphocholine]: CHEBI:75034; formula C44H86NO8P, charge 0; SMILES CCCCCCCC/C=C\CCCCCCCC(=O)O[C@H](COC(=O)CCCCCCCCCCCCCCCCC)COP(=O)([O-])OCC[N+](C)(C)C
- N-(acetyl)-sphing-4-enine [N-acetylsphingosine]: CHEBI:46979; formula C20H39NO3, charge 0; SMILES CCCCCCCCCCCCC/C=C/[C@@H](O)[C@H](CO)NC(C)=O
Right side:
- 1-octadecanoyl-N-(acetyl)-sphing-4-enine [1-O-stearoyl-N-acetylsphingosine]: CHEBI:76074; formula C38H73NO4, charge 0; SMILES CCCCCCCCCCCCC/C=C/[C@@H](O)[C@H](COC(=O)CCCCCCCCCCCCCCCCC)NC(C)=O
- 2-(9Z-octadecenoyl)-sn-glycero-3-phosphocholine [2-oleoyl-sn-glycero-3-phosphocholine]: CHEBI:76071; formula C26H52NO7P, charge 0; SMILES CCCCCCCC/C=C\CCCCCCCC(=O)O[C@H](CO)COP(=O)([O-])OCC[N+](C)(C)C
Reaction SMILES (left to right): CCCCCCCC/C=C\CCCCCCCC(=O)O[C@H](COC(=O)CCCCCCCCCCCCCCCCC)COP(=O)([O-])OCC[N+](C)(C)C.CCCCCCCCCCCCC/C=C/[C@@H](O)[C@H](CO)NC(C)=O>>CCCCCCCCCCCCC/C=C/[C@@H](O)[C@H](COC(=O)CCCCCCCCCCCCCCCCC)NC(C)=O.CCCCCCCC/C=C\CCCCCCCC(=O)O[C@H](CO)COP(=O)([O-])OCC[N+](C)(C)C
Status: approved, chemically balanced.

Enzymes curated in Swiss-Prot (5 proteins, 5 organisms):
- Mus musculus (Mouse): Pla2g15, Lysosomal phospholipase A and acyltransferase (Q8VEB4; physiological direction left-to-right; experimental; PMID:16837646)
- Bos taurus (Bovine): PLA2G15, Lysosomal phospholipase A and acyltransferase (Q8WMP9; physiological direction left-to-right; by similarity)
- Canis lupus familiaris (Dog) (Canis familiaris): PLA2G15, Lysosomal phospholipase A and acyltransferase (Q6XPZ3; physiological direction left-to-right; by similarity)
- Homo sapiens (Human): PLA2G15, Lysosomal phospholipase A and acyltransferase (Q8NCC3; physiological direction left-to-right; by similarity)
- Rattus norvegicus (Rat): Pla2g15, Lysosomal phospholipase A and acyltransferase (Q675A5; physiological direction left-to-right; by similarity)

Literature: PMID:16837646, PMID:29724779

These participants make up RHEA:38799: 1-octadecanoyl-2-(9Z-octadecenoyl)-sn-glycero-3-phosphocholine + N-(acetyl)-sphing-4-enine = 1-octadecanoyl-N-(acetyl)-sphing-4-enine + 2-(9Z-octadecenoyl)-sn-glycero-3-phosphocholine
Specific form of: N-(acetyl)-sphing-4-enine + a 1,2-diacyl-sn-glycero-3-phosphocholine = 1-O-acyl-N-(acetyl)-sphing-4-enine + a 2-acyl-sn-glycero-3-phosphocholine (RHEA:44512)
